Caption: Glucose is phosphorylated upon cellular entry and isomerized to fructose-6-phosphate (F-6-P) prior to utilization through glycolysis and pentose phosphate pathway (PPP). Up to 5% of F-6-P, however, is converted to glucosamine-6-phosphate (GlcN-6-P) by the rate-limiting enzyme GFPT and subsequently acetylated and charged with UDP for use as a donor substrate in multiple biosynthetic reactions, including O-GlcNAcylation. Addition of GlcNAc to ser/thr residues of target proteins is catalyzed by OGT and its removal by an O-GlcNAcase, which together form a single complex. These reactions can be manipulated using specific inhibitors, BADGP and PUGNAc, allowing for the systematic evaluation of the role of O-linked GlcNAcylation in our system.
Paper: Toxic Effects of Hyperglycemia Are Mediated by the Hexosamine Signaling Pathway and O-Linked Glycosylation in Early Mouse Embryos. Marie Pantaleon, et al. Biol Reprod. 2010 Apr;82(4):751-758. PMC2842489, F1
Pathway figure: Glucose is phosphorylated upon cellular entry and isomerized to fructose-6-phosphate (F-6-P) prior to utilization through glycolysis and pentose phosphate pathway (PPP)
